Pathway figure: Selected subnetwork of the differential network for Artery Tibial tissue in Atherosclerosis
Paper: Non parametric differential network analysis: a tool for unveiling specific molecular signatures. Pietro Hiram Guzzi, et al. BMC Bioinformatics. 2024;25(NA). PMC11575037, F16
Text mining of the figure suggests these Homo sapiens genes: CETP, LEP, NOS3, MOK, LPL, TNFRSF11B, FABP4, FABP5, HGF, MIF

Caption: A Selected subnetwork of the differential network for Artery Tibial tissue in Atherosclerosis. In detail, starting from the differential network, we highlighted the genes involved in the pathways resulted from enriched analysis in yellow, whereas the genes not involved in pathways are identified in grey. In particular, the genes involved in PPAR-/documentclass[12pt]{minimal} /usepackage{amsmath} /usepackage{wasysym} /usepackage{amsfonts} /usepackage{amssymb} /usepackage{amsbsy} /usepackage{mathrsfs} /usepackage{upgreek} /setlength{/oddsidemargin}{-69pt} /begin{document}$$/gamma$$/end{document}γ signaling pathway are reported in yellow
